Organisms with evidence: Comamonas sp. JS765, Cupriavidus sp. PS12, Pseudomonas sp. NCIB9816-4, Pseudomonas sp. C5pp, Pseudomonas putida, Pseudomonas reinekei, Escherichia coli str. K-12 substr. MG1655, Comamonas testosteroni CNB-1, Pseudomonas putida F1, Bordetella sp. 10d, Pseudomonas sp. CF600, Clostridium acetobutylicum ATCC 824, Salmonella enterica subsp. enterica serovar Typhimurium str. LT2, Chlamydomonas reinhardtii, Bilophila wadsworthia
Source: MetaCyc
The source copy stores no step order; order and directions below are inferred from shared metabolites.

Reaction steps:
1. H+ + naphthalene + oxygen + NADH => (1R,2S)-1,2-dihydronaphthalene-1,2-diol + NAD+ (EC 1.14.12.12)
   enzyme: naphthalene 1,2-dioxygenase [Comamonas sp. JS765], encoded by nbzAb (Q8RTL5) + nbzAd (Q8RTL3) + nbzAc (Q8RTL4); cofactors: a Rieske [2Fe-2S] iron-sulfur cluster, FAD
   enzyme: naphthalene dioxygenase [Cupriavidus sp. PS12], encoded by tecA2 (O24677) + tecA1 (O24676) + tecA3 (O24678) + tecA4 (O24679)
   enzyme: naphthalene 1,2-dioxygenase [Pseudomonas sp. NCIB9816-4], encoded by ndoA (P0A185) + ndoC (P0A112) + ndoB (P0A110) + ndoR (Q52126); cofactors: a [2Fe-2S] iron-sulfur cluster, FAD
   enzyme: naphthalene 1,2-dioxygenase [Comamonas sp. JS765], encoded by nbzAa
   enzyme: naphthalene 1,2-dioxygenase [Pseudomonas sp. NCIB9816-4], encoded by nahAa, nahAb, nahAc, nahAd
2. (1R,2S)-1,2-dihydronaphthalene-1,2-diol + NAD+ => naphthalene-1,2-diol + NADH + H+ (EC 1.3.1.29)
   enzyme: cis-1,2-dihydro-1,2-dihydroxynaphthalene-1, 2-dehydrogenase, encoded by nahB (Q9R9Y8); inhibited by p-chloromercuribenzoate, EDTA, 8-hydroxyquinoline, 2,2'-dipyridyl
3. naphthalene-1,2-diol + oxygen => H+ + 2-hydroxychromene-2-carboxylate (EC 1.13.11.56)
   enzyme: 1,2-dihydroxynaphthalene dioxygenase [Pseudomonas sp. NCIB9816-4], encoded by nahC (Q7B7H7); inhibited by o-phenanthroline, Hg2+, Cu2+, bathophenanthroline sulfonate, 2,2'-dipyridyl, 4-methylcatechol (competitive), 8-hydroxyquinoline, 1,2-naphthoquinone (allosteric), 3-methylcatechol (competitive), Co2+, Fe3+
   enzyme: 1,2-dihydroxynaphthalene dioxygenase [Pseudomonas sp. C5pp], encoded by nahC
4. 2-hydroxychromene-2-carboxylate <=> trans-O-hydroxybenzylidenepyruvate (EC 5.99.1.4)
   enzyme: 2-hydroxychromene-2-carboxylate isomerase [Pseudomonas sp. NCIB9816-4], encoded by nahD (Q51948); cofactors: glutathione
   enzyme: 2-hydroxychromene-2-carboxylate isomerase [Pseudomonas sp. C5pp], encoded by nahD
5. trans-O-hydroxybenzylidenepyruvate + H2O => salicylaldehyde + pyruvate (EC 4.1.2.45)
   enzyme: trans-o-hydroxybenzylidenepyruvate hydratase-aldolase [Pseudomonas sp. NCIB9816-4], encoded by nahE (P0A144)
   enzyme: trans-o-hydroxybenzylidenepyruvate hydratase-aldolase [Pseudomonas sp. C5pp], encoded by nahE
6. salicylaldehyde + NAD+ + H2O => salicylate + NADH + 2 H+ (EC 1.2.1.65)
   enzyme: salicylaldehyde dehydrogenase [Pseudomonas sp. NCIB9816-4], encoded by nahF (P0A391)
   enzyme: salicylaldehyde dehydrogenase [Pseudomonas sp. C5pp], encoded by nahF
7. 2 H+ + salicylate + oxygen + NADH => catechol + CO2 + H2O + NAD+ (EC 1.14.13.1)
   enzyme: salicylate monooxygenase, gene not recorded
   enzyme: salicylate hydroxylase, encoded by nahW (Q9ZI64)
   enzyme: salicylate hydroxylase [Pseudomonas putida], encoded by nahG (P23262); cofactors: FAD
   enzyme: salicylate 1-hydroxylase [Pseudomonas reinekei], encoded by salA (Q0VH44)
8. catechol + oxygen => (2Z,4E)-2-hydroxy-6-oxohexa-2,4-dienoate + H+ (EC 1.13.11.2)
   enzyme: catechol dioxygenase, gene not recorded
   enzyme: catechol 2,3-dioxygenase, gene not recorded
   enzyme: catechol 2,3-dioxygenase [Pseudomonas putida], encoded by xylE (P06622); cofactors: Fe2+
9. (2Z,4E)-2-hydroxy-6-oxohexa-2,4-dienoate + H2O => (2Z)-2-hydroxypenta-2,4-dienoate + formate + H+ (EC 3.7.1.9)
   enzyme: 2-hydroxymuconic semialdehyde hydrolase [Pseudomonas putida], encoded by xylF (P23106)
10. (2Z)-2-hydroxypenta-2,4-dienoate + H2O => (S)-4-hydroxy-2-oxopentanoate (EC 4.2.1.80)
   enzyme: 2-oxopent-4-enoate hydratase, gene not recorded
   enzyme: 2-oxopent-4-enoate hydratase [Pseudomonas putida], encoded by xylJ (P23107), cmtF, todG
   enzyme: 2-oxopent-4-enoate hydratase [Escherichia coli], encoded by mhpD (b0350); cofactors: Mn2+; inhibited by oxalate; located in cytosol
   enzyme: 2-oxopent-4-enoate hydratase [Comamonas testosteroni], encoded by cnbE (Q38M38)
   enzyme: 2-oxopent-4-enoate hydratase, gene not recorded; cofactors: Mg2+; inhibited by Hg2+
   enzyme: 2-oxopent-4-enoate hydratase [Bordetella sp. 10d], encoded by ahdF
11. (S)-4-hydroxy-2-oxopentanoate <=> acetaldehyde + pyruvate (EC 4.1.3.39)
   enzyme: 4-hydroxy-2-oxovalerate aldolase, gene not recorded
   enzyme: 4-hydroxy-2-oxovalerate aldolase [Pseudomonas putida], encoded by todH (Pput_2873), xylK (P51019), cmtG
   enzyme: 4-hydroxy-2-oxovalerate aldolase [Pseudomonas sp. CF600], encoded by dmpG (P51016); activated by Mn2+ (allosteric); inhibited by Zn2+ (allosteric), NADH
   enzyme: 4-hydroxy-2-oxovalerate aldolase [Escherichia coli], encoded by mhpE (b0352); located in cytosol
12. acetaldehyde + coenzyme A + NAD+ <=> acetyl-CoA + NADH + H+ (EC 1.2.1.10)
   enzyme: acylating aldehyde dehydrogenase [Pseudomonas putida], encoded by todI (Q51949)
   enzyme: acetaldehyde dehydrogenase [Clostridium acetobutylicum], encoded by adhE (CA_P0162)
   enzyme: acetaldehyde dehydrogenase [Escherichia coli], encoded by adhE (b1241); cofactors: Fe2+; activated by a thiol, 3-pyridinecarboxaldehyde adenine dinucleotide, NAD+; inhibited by AMP (competitive), guaiacol, ADP-D-ribose, benzaldehyde (competitive), AMP; located in cytosol
   enzyme: acetaldehyde dehydrogenase (acetylating) [Salmonella enterica], encoded by eutE (STM2463)
   enzyme: acetaldehyde dehydrogenase (acetylating) [Escherichia coli], encoded by mhpF (b0351); inhibited by acetaldehyde (competitive); located in cytosol
   enzyme: acetaldehyde dehydrogenase [Chlamydomonas reinhardtii], encoded by ADH1 (A8JI07); located in chloroplast
   enzyme: acetaldehyde dehydrogenase [Escherichia coli], encoded by eutE (b2455); located in cytosol
   enzyme: acetaldehyde dehydrogenase, gene not recorded
   enzyme: aldehyde dehydrogenase, gene not recorded
   enzyme: acetaldehyde dehydrogenase (acylating) [Pseudomonas sp. CF600], encoded by dmpF (Q52060)
   enzyme: acetaldehyde dehydrogenase (acetylating) [Bilophila wadsworthia], encoded by adhE (HMPREF0179_00640)
   enzyme: acetaldehyde dehydrogenase [Pseudomonas putida], encoded by cmtH

Genes (44): nbzAb, nbzAd, nbzAc, tecA2, tecA1, tecA3, tecA4, ndoA, ndoC, ndoB, ndoR, nbzAa, nahAa, nahAb, nahAc, nahAd, nahB, nahC, nahD, nahE, nahF, nahW, nahG, salA, xylE, xylF, xylJ, mhpD, cnbE, cmtF, todG, ahdF, todH, dmpG, xylK, mhpE, cmtG, todI, adhE, eutE, mhpF, ADH1, dmpF, cmtH

Pathway name: naphthalene degradation to acetyl-CoA

Identifier: PWY-6956
Pathway class: Aromatic Compound Degradation
Sub-pathways: catechol degradation to 2-hydroxypentadienoate I; 2-hydroxypenta-2,4-dienoate degradation; naphthalene degradation (aerobic)
Expected taxonomic range: Bacteria
Key reactions: naphthalene 1,2-dioxygenase
